Daunorubicin
Ovis aries, Comparative Toxicogenomics Database, MeSH D003630

Interactions in context:
- ABCB1 results in decreased susceptibility to Daunorubicin (PMID 20557448)
